MNXR205118: reaction in the MetaNetX namespace

Reaction: (8Z,11Z,14Z)-eicosatrienoyl-CoA (MNXM1104037) + sn-glycerol 3-phosphate (MNXM66) = 1-(8Z,11Z,14Z-Eicosatrienoyl)-Glycero-3-Phosphate (MNXM1560510) + CoA (MNXM727276)
Mass and charge balanced.
Compounds:
- (8Z,11Z,14Z)-eicosatrienoyl-CoA (MNXM1104037; chebi:74264), C41H64N7O17P3S, charge -4, SMILES CCCCC/C=C\C/C=C\C/C=C\CCCCCCC(=O)SCCNC(=O)CCNC(=O)[C@H](O)C(C)(C)COP(=O)([O-])OP(=O)([O-])OC[C@H]1O[C@@H](N2C=NC3=C2N=CN=C3N)[C@H](O)[C@@H]1OP(=O)([O-])[O-]
- sn-glycerol 3-phosphate (MNXM66; chebi:57597), C3H7O6P, charge -2, SMILES O=P([O-])([O-])OC[C@H](O)CO
- 1-(8Z,11Z,14Z-Eicosatrienoyl)-Glycero-3-Phosphate (MNXM1560510; vmhM:M00476), C23H39O7P, charge -2, SMILES CCCCCC=CCC=CCC=CCCCCCCC(=O)OCC(O)COP(=O)([O-])[O-]
- CoA (MNXM727276; chebi:57287), C21H32N7O16P3S, charge -4, SMILES CC(C)(COP(=O)([O-])OP(=O)([O-])OC[C@H]1O[C@@H](N2C=NC3=C2N=CN=C3N)[C@H](O)[C@@H]1OP(=O)([O-])[O-])[C@@H](O)C(=O)NCCC(=O)NCCS

The same reaction in each source database:
- VMH HMR_0536: dihomo-gamma-linolenyl coenzyme A + Glycerol 3-phosphate => Coenzyme A + 1-(8Z,11Z,14Z-Eicosatrienoyl)-Glycero-3-Phosphate
